UDP-N-acetyl-alpha-D-glucosamine biosynthesis in Cereibacter sphaeroides (strain ATCC 17023 / DSM 158 / JCM 6121 / CCUG 31486 / LMG 2827 / NBRC 12203 / NCIMB 8253 / ATH 2.4.1.) (Rhodobacter sphaeroides)

Class: Nucleotide-sugar biosynthesis

Sub-pathway: N-acetyl-alpha-D-glucosamine 1-phosphate from alpha-D-glucosamine 6-phosphate (route II)
Step 2 of 2: Bifunctional protein GlmU, gene glmU (RHOS4_10960), UniProt Q3J3H0, EC 2.7.7.23, 2.3.1.157
  alpha-D-glucosamine 1-phosphate + acetyl-CoA = N-acetyl-alpha-D-glucosamine 1-phosphate + CoA + H(+) [RHEA:13725]
  N-acetyl-alpha-D-glucosamine 1-phosphate + UTP + H(+) = UDP-N-acetyl-alpha-D-glucosamine + diphosphate [RHEA:13509]
  Cofactors: Mg(2+)
  Location: Cytoplasm
  Evidence for the pathway: by sequence model

Sub-pathway: UDP-N-acetyl-alpha-D-glucosamine from N-acetyl-alpha-D-glucosamine 1-phosphate
Step 1 of 1: Bifunctional protein GlmU, gene glmU (RHOS4_10960), UniProt Q3J3H0, EC 2.7.7.23, 2.3.1.157
  alpha-D-glucosamine 1-phosphate + acetyl-CoA = N-acetyl-alpha-D-glucosamine 1-phosphate + CoA + H(+) [RHEA:13725]
  N-acetyl-alpha-D-glucosamine 1-phosphate + UTP + H(+) = UDP-N-acetyl-alpha-D-glucosamine + diphosphate [RHEA:13509]
  Cofactors: Mg(2+)
  Location: Cytoplasm
  Function: Catalyzes the last two sequential reactions in the de novo biosynthetic pathway for UDP-N-acetylglucosamine (UDP-GlcNAc). The C-terminal domain catalyzes the transfer of acetyl group from acetyl coenzyme A to glucosamine-1-phosphate (GlcN-1-P) to produce N-acetylglucosamine-1-phosphate (GlcNAc-1-P), which is converted into UDP-GlcNAc by the transfer of uridine 5-monophosphate (from uridine 5-triphosphate), a reaction catalyzed by the N-terminal domain.
  Evidence for the pathway: by sequence model
